Probable phospholipid ABC transporter permease protein mlaE (mlaE, b3194, UniProt P64606)

Organism: Escherichia coli K-12 MG1655
Location: Cell inner membrane; Multi-pass membrane protein
General function: Secondary metabolites biosynthesis, transport and catabolism
Specific function: Part of the ABC transporter complex mlaFEDB that actively prevents phospholipid accumulation at the cell surface. Probably maintains lipid asymmetry in the outer membrane by retrograde trafficking of phospholipids from the outer membrane to the inner membrane

Metabolites
CDP-DG(10:0/10:0); CDP-DG(10:0/12:0); CDP-DG(10:0/14:0); CDP-DG(10:0/15:0); CDP-DG(10:0/16:0); CDP-DG(10:0/16:1(9Z)); CDP-DG(10:0/18:0); CDP-DG(10:0/18:1(9Z)); CDP-DG(10:0/19:1(9Z)); CDP-DG(12:0/10:0); CDP-DG(12:0/14:0); CDP-DG(12:0/15:0); CDP-DG(12:0/16:0); CDP-DG(12:0/16:1(9Z)); CDP-DG(12:0/18:0); CDP-DG(12:0/18:1(9Z)); CDP-DG(12:0/19:1(9Z)); CDP-DG(14:0/10:0); CDP-DG(14:0/12:0); CDP-DG(14:0/15:0); CDP-DG(14:0/16:0); CDP-DG(14:0/16:1(9Z)); CDP-DG(14:0/18:0); CDP-DG(14:0/18:1(9Z)); CDP-DG(14:0/19:1(9Z)); CDP-DG(15:0/10:0); CDP-DG(15:0/12:0); CDP-DG(15:0/14:0); CDP-DG(15:0/15:0); CDP-DG(15:0/16:0); CDP-DG(15:0/16:1(9Z)); CDP-DG(15:0/18:0); CDP-DG(15:0/18:1(9Z)); CDP-DG(15:0/19:1(9Z)); CDP-DG(16:0/10:0); CDP-DG(16:0/12:0); CDP-DG(16:0/14:0); CDP-DG(16:0/15:0); CDP-DG(16:0/16:0); CDP-DG(16:0/16:1(9Z)); CDP-DG(16:0/18:0); CDP-DG(16:0/18:1(11Z)); CDP-DG(16:0/18:1(9Z)); CDP-DG(16:0/19:1(9Z)); CDP-DG(16:1(9Z)/10:0); CDP-DG(16:1(9Z)/12:0); CDP-DG(16:1(9Z)/14:0); CDP-DG(16:1(9Z)/15:0); CDP-DG(16:1(9Z)/16:0); CDP-DG(16:1(9Z)/18:0); CDP-DG(16:1(9Z)/18:1(9Z)); CDP-DG(16:1(9Z)/19:1(9Z)); CDP-DG(18:0/10:0); CDP-DG(18:0/12:0); CDP-DG(18:0/14:0); CDP-DG(18:0/15:0); CDP-DG(18:0/16:0); CDP-DG(18:0/16:1(9Z)); CDP-DG(18:0/18:0); CDP-DG(18:0/18:1(11Z)); CDP-DG(18:0/18:1(9Z)); CDP-DG(18:0/19:1(9Z)); CDP-DG(18:1(11Z)/16:0); CDP-DG(18:1(11Z)/18:0); CDP-DG(18:1(11Z)/18:1(11Z)); CDP-DG(18:1(11Z)/18:1(9Z)); CDP-DG(18:1(11Z)/22:6(4Z,7Z,10Z,13Z,16Z,19Z)); CDP-DG(18:1(9Z)/10:0); CDP-DG(18:1(9Z)/12:0); CDP-DG(18:1(9Z)/14:0); CDP-DG(18:1(9Z)/15:0); CDP-DG(18:1(9Z)/16:0); CDP-DG(18:1(9Z)/16:1(9Z)); CDP-DG(18:1(9Z)/18:0); CDP-DG(18:1(9Z)/18:1(11Z)); CDP-DG(18:1(9Z)/18:1(9Z)); CDP-DG(18:1(9Z)/19:1(9Z)); CDP-DG(19:1(9Z)/10:0); CDP-DG(19:1(9Z)/12:0); CDP-DG(19:1(9Z)/14:0); CDP-DG(19:1(9Z)/15:0); CDP-DG(19:1(9Z)/16:0); CDP-DG(19:1(9Z)/16:1(9Z)); CDP-DG(19:1(9Z)/18:0); CDP-DG(19:1(9Z)/18:1(9Z)); CDP-DG(19:1(9Z)/19:1(9Z)); CL(18:1(9Z)/18:1(9Z)/18:1(9Z)/18:1(9Z)); PA(16:0/16:0); PA(16:0/18:1(11Z)); PA(16:0/18:1(9Z)); PA(16:0/18:2(9Z,12Z)); PA(16:0e/18:0); PA(18:0/18:2(9Z,12Z)); PA(18:1(11Z)/18:1(11Z)); PA(18:1(11Z)/18:1(9Z)); PA(18:1(9Z)/18:1(11Z)); PA(18:1(9Z)/18:1(9Z)); PA(20:4(5Z,8Z,11Z,14Z)e/2:0); PA(P-16:0e/18:2(9Z,12Z)); PE(10:0(3-OH)/10:0(3-OH)); PE(10:0(3-OH)/10:0); PE(10:0(3-OH)/12:0(3-OH)); PE(10:0(3-OH)/12:0); PE(10:0(3-OH)/14:0(3-OH)); PE(10:0(3-OH)/14:0); PE(10:0(3-OH)/15:0); PE(10:0(3-OH)/15:0cyclo); PE(10:0(3-OH)/16:0); PE(10:0(3-OH)/16:1(9Z)); PE(10:0(3-OH)/17:0cycw7c); PE(10:0(3-OH)/18:1(9Z)); PE(10:0(3-OH)/19:0cycv8c); PE(10:0(3-OH)/19:iso); PE(10:0/10:0(3-OH)); PE(10:0/10:0); PE(10:0/12:0(3-OH)); PE(10:0/12:0); PE(10:0/14:0(3-OH)); PE(10:0/14:0); PE(10:0/15:0); PE(10:0/16:0); PE(10:0/16:1(9Z)); PE(10:0/17:0cycw7c); PE(10:0/18:0); PE(10:0/18:1(11Z)); PE(10:0/19:0cycw8c); PE(10:0/19:1(12Z)); PE(10:0/19:iso); PE(12:0(3-OH)/10:0(3-OH)); PE(12:0(3-OH)/10:0); PE(12:0(3-OH)/12:0(3-OH)); PE(12:0(3-OH)/12:0); PE(12:0(3-OH)/14:0(3-OH)); PE(12:0(3-OH)/14:0); PE(12:0(3-OH)/15:0); PE(12:0(3-OH)/15:0cyclo); PE(12:0(3-OH)/16:0); PE(12:0(3-OH)/16:1(9Z)); PE(12:0(3-OH)/17:0cycw7c); PE(12:0(3-OH)/18:1(9Z)); PE(12:0(3-OH)/19:0cycv8c); PE(12:0(3-OH)/19:iso); PE(12:0/10:0(3-OH)); PE(12:0/10:0); PE(12:0/12:0(3-OH)); PE(12:0/12:0); PE(12:0/14:0(3-OH)); PE(12:0/14:0); PE(12:0/15:0); PE(12:0/16:0); PE(12:0/16:1(9Z)); PE(12:0/17:0cycw7c); PE(12:0/18:0); PE(12:0/18:1(11Z)); PE(12:0/19:0cycw8c); PE(12:0/19:1(12Z)); PE(12:0/19:iso); PE(14:0(3-OH)/10:0(3-OH)); PE(14:0(3-OH)/10:0); PE(14:0(3-OH)/12:0(3-OH)); PE(14:0(3-OH)/12:0); PE(14:0(3-OH)/14:0(3-OH)); PE(14:0(3-OH)/14:0); PE(14:0(3-OH)/15:0); PE(14:0(3-OH)/15:0cyclo); PE(14:0(3-OH)/16:0); PE(14:0(3-OH)/16:1(9Z)); PE(14:0(3-OH)/17:0cycw7c); PE(14:0(3-OH)/18:1(9Z)); PE(14:0(3-OH)/19:0cycv8c); PE(14:0(3-OH)/19:iso); PE(14:0/10:0(3-OH)); PE(14:0/10:0); PE(14:0/12:0(3-OH)); PE(14:0/12:0); PE(14:0/14:0(3-OH)); PE(14:0/14:0); PE(14:0/16:0); PE(14:0/16:1(9Z)); PE(14:0/17:0); PE(14:0/17:0cycw7c); PE(14:0/18:1(11Z)); PE(14:0/19:0); PE(14:0/19:iso); PE(15:0/10:0(3-OH)); PE(15:0/10:0); PE(15:0/12:0(3-OH)); PE(15:0/12:0); PE(15:0/14:0(3-OH)); PE(15:0/17:0cycw7c); PE(15:0/19:iso); PE(15:0cyclo/10:0(3-OH)); PE(15:0cyclo/12:0(3-OH)); PE(15:0cyclo/14:0(3-OH)); PE(15:0cyclo/19:iso); PE(16:0/10:0(3-OH)); PE(16:0/10:0); PE(16:0/12:0(3-OH)); PE(16:0/12:0); PE(16:0/14:0(3-OH)); PE(16:0/14:0); PE(16:0/16:0); PE(16:0/16:1(9Z)); PE(16:0/17:0); PE(16:0/17:0cycw7c); PE(16:0/18:1(11Z)); PE(16:0/19:0); PE(16:0/19:0cycw8c); PE(16:0/19:iso); PE(16:1(9Z)/10:0(3-OH)); PE(16:1(9Z)/10:0); PE(16:1(9Z)/12:0(3-OH)); PE(16:1(9Z)/12:0); PE(16:1(9Z)/14:0(3-OH)); PE(16:1(9Z)/14:0); PE(16:1(9Z)/16:0); PE(16:1(9Z)/16:1(9Z)); PE(16:1(9Z)/17:0); PE(16:1(9Z)/18:1(11Z)); PE(16:1(9Z)/19:0); PE(16:1(9Z)/19:iso); PE(17:0/14:0); PE(17:0/16:0); PE(17:0/16:1(9Z)); PE(17:0/17:0); PE(17:0/18:1(11Z)); PE(17:0/19:0); PE(17:0cycw7c/10:0(3-OH)); PE(17:0cycw7c/10:0); PE(17:0cycw7c/12:0(3-OH)); PE(17:0cycw7c/12:0); PE(17:0cycw7c/14:0(3-OH)); PE(17:0cycw7c/17:0cycw7c); PE(17:0cycw7c/19:iso); PE(18:0/10:0); PE(18:0/12:0); PE(18:0/17:0cycw7c); PE(18:1(11Z)/10:0); PE(18:1(11Z)/12:0); PE(18:1(11Z)/14:0); PE(18:1(11Z)/16:0); PE(18:1(11Z)/16:1(9Z)); PE(18:1(11Z)/17:0); PE(18:1(11Z)/18:1(11Z)); PE(18:1(11Z)/19:0); PE(18:1(9Z)/10:0(3-OH)); PE(18:1(9Z)/12:0(3-OH)); PE(18:1(9Z)/14:0(3-OH)); PE(18:1(9Z)/19:iso); PE(19:0/14:0); PE(19:0/16:0); PE(19:0/16:1(9Z)); PE(19:0/17:0); PE(19:0/18:1(11Z)); PE(19:0/19:0); PE(19:0cycv8c/10:0(3-OH)); PE(19:0cycv8c/12:0(3-OH)); PE(19:0cycv8c/14:0(3-OH)); PE(19:0cycv8c/19:iso); PE(19:0cycw8c/10:0); PE(19:0cycw8c/12:0); PE(19:0cycw8c/17:0cycw7c); PE(19:1(12Z)/10:0); PE(19:1(12Z)/12:0); PE(19:iso/10:0(3-OH)); PE(19:iso/10:0); PE(19:iso/12:0(3-OH)); PE(19:iso/12:0); PE(19:iso/14:0(3-OH)); PE(19:iso/14:0); PE(19:iso/15:0); PE(19:iso/15:0cyclo); PE(19:iso/16:0); PE(19:iso/16:1(9Z)); PE(19:iso/17:0cycw7c); PE(19:iso/18:1(9Z)); PE(19:iso/19:0cycv8c); PE(19:iso/19:iso); PG(10:0(3-OH)/10:0(3-OH)); PG(10:0(3-OH)/10:0); PG(10:0(3-OH)/12:0(3-OH)); PG(10:0(3-OH)/12:0); PG(10:0(3-OH)/14:0(3-OH)); PG(10:0(3-OH)/14:0); PG(10:0(3-OH)/15:0); PG(10:0(3-OH)/15:0cyclo); PG(10:0(3-OH)/16:0); PG(10:0(3-OH)/16:1(9Z)); PG(10:0(3-OH)/17:0cycw7c); PG(10:0(3-OH)/18:1(9Z)); PG(10:0(3-OH)/19:0cycv8c); PG(10:0(3-OH)/19:iso); PG(10:0/10:0(3-OH)); PG(10:0/12:0(3-OH)); PG(10:0/14:0(3-OH)); PG(10:0/19:iso); PG(12:0(3-OH)/10:0(3-OH)); PG(12:0(3-OH)/10:0); PG(12:0(3-OH)/12:0(3-OH)); PG(12:0(3-OH)/12:0); PG(12:0(3-OH)/14:0(3-OH)); PG(12:0(3-OH)/14:0); PG(12:0(3-OH)/15:0); PG(12:0(3-OH)/15:0cyclo); PG(12:0(3-OH)/16:0); PG(12:0(3-OH)/16:1(9Z)); PG(12:0(3-OH)/17:0cycw7c); PG(12:0(3-OH)/18:1(9Z)); PG(12:0(3-OH)/19:0cycv8c); PG(12:0(3-OH)/19:iso); PG(12:0/10:0(3-OH)); PG(12:0/12:0(3-OH)); PG(12:0/14:0(3-OH)); PG(12:0/19:iso); PG(14:0(3-OH)/10:0(3-OH)); PG(14:0(3-OH)/10:0); PG(14:0(3-OH)/12:0(3-OH)); PG(14:0(3-OH)/12:0); PG(14:0(3-OH)/14:0(3-OH)); PG(14:0(3-OH)/14:0); PG(14:0(3-OH)/15:0); PG(14:0(3-OH)/15:0cyclo); PG(14:0(3-OH)/16:0); PG(14:0(3-OH)/16:1(9Z)); PG(14:0(3-OH)/17:0cycw7c); PG(14:0(3-OH)/18:1(9Z)); PG(14:0(3-OH)/19:0cycv8c); PG(14:0(3-OH)/19:iso); PG(14:0/10:0(3-OH)); PG(14:0/12:0(3-OH)); PG(14:0/14:0(3-OH)); PG(14:0/14:0); PG(14:0/16:0); PG(14:0/16:1(9Z)); PG(14:0/17:0); PG(14:0/17:0cycw7c); PG(14:0/18:1(11Z)); PG(14:0/19:0); PG(14:0/19:iso); PG(15:0/10:0(3-OH)); PG(15:0/12:0(3-OH)); PG(15:0/14:0(3-OH)); PG(15:0/17:0cycw7c); PG(15:0/19:iso); PG(15:0cyclo/10:0(3-OH)); PG(15:0cyclo/12:0(3-OH)); PG(15:0cyclo/14:0(3-OH)); PG(15:0cyclo/19:iso); PG(16:0/10:0(3-OH)); PG(16:0/12:0(3-OH)); PG(16:0/14:0(3-OH)); PG(16:0/14:0); PG(16:0/16:0); PG(16:0/16:1(9Z)); PG(16:0/17:0); PG(16:0/17:0cycw7c); PG(16:0/18:0); PG(16:0/18:1(11Z)); PG(16:0/19:0); PG(16:0/19:0cycw8c); PG(16:0/19:iso); PG(16:1(9Z)/10:0(3-OH)); PG(16:1(9Z)/12:0(3-OH)); PG(16:1(9Z)/14:0(3-OH)); PG(16:1(9Z)/14:0); PG(16:1(9Z)/16:0); PG(16:1(9Z)/16:1(9Z)); PG(16:1(9Z)/17:0); PG(16:1(9Z)/18:1(11Z)); PG(16:1(9Z)/19:0); PG(16:1(9Z)/19:iso); PG(17:0/14:0); PG(17:0/16:0); PG(17:0/16:1(9Z)); PG(17:0/17:0); PG(17:0/18:1(11Z)); PG(17:0/19:0); PG(17:0cycw7c/10:0(3-OH)); PG(17:0cycw7c/12:0(3-OH)); PG(17:0cycw7c/14:0(3-OH)); PG(17:0cycw7c/19:iso); PG(18:1(11Z)/14:0); PG(18:1(11Z)/16:0); PG(18:1(11Z)/16:1(9Z)); PG(18:1(11Z)/17:0); PG(18:1(11Z)/18:1(11Z)); PG(18:1(11Z)/19:0); PG(18:1(9Z)/10:0(3-OH)); PG(18:1(9Z)/12:0(3-OH)); PG(18:1(9Z)/14:0(3-OH)); PG(18:1(9Z)/19:iso); PG(19:0/14:0); PG(19:0/16:0); PG(19:0/16:1(9Z)); PG(19:0/17:0); PG(19:0/18:1(11Z)); PG(19:0/19:0); PG(19:0cycv8c/10:0(3-OH)); PG(19:0cycv8c/12:0(3-OH)); PG(19:0cycv8c/14:0(3-OH)); PG(19:0cycv8c/19:iso); PG(19:iso/10:0(3-OH)); PG(19:iso/10:0); PG(19:iso/12:0(3-OH)); PG(19:iso/12:0); PG(19:iso/14:0(3-OH)); PG(19:iso/14:0); PG(19:iso/15:0); PG(19:iso/15:0cyclo); PG(19:iso/16:0); PG(19:iso/16:1(9Z)); PG(19:iso/17:0cycw7c); PG(19:iso/18:1(9Z)); PG(19:iso/19:0cycv8c); PG(19:iso/19:iso); PS(10:0(3-OH)/10:0(3-OH)); PS(10:0(3-OH)/10:0); PS(10:0(3-OH)/12:0(3-OH)); PS(10:0(3-OH)/12:0); PS(10:0(3-OH)/14:0(3-OH)); PS(10:0(3-OH)/14:0); PS(10:0(3-OH)/15:0); PS(10:0(3-OH)/15:0cyclo); PS(10:0(3-OH)/16:0); PS(10:0(3-OH)/16:1(9Z)); PS(10:0(3-OH)/17:0cycw7c); PS(10:0(3-OH)/18:1(9Z)); PS(10:0(3-OH)/19:0cycv8c); PS(10:0(3-OH)/19:iso); PS(10:0/10:0(3-OH)); PS(10:0/12:0(3-OH)); PS(10:0/14:0(3-OH)); PS(10:0/19:iso); PS(12:0(3-OH)/10:0(3-OH)); PS(12:0(3-OH)/10:0); PS(12:0(3-OH)/12:0(3-OH)); PS(12:0(3-OH)/12:0); PS(12:0(3-OH)/14:0(3-OH)); PS(12:0(3-OH)/14:0); PS(12:0(3-OH)/15:0); PS(12:0(3-OH)/15:0cyclo); PS(12:0(3-OH)/16:0); PS(12:0(3-OH)/16:1(9Z)); PS(12:0(3-OH)/17:0cycw7c); PS(12:0(3-OH)/18:1(9Z)); PS(12:0(3-OH)/19:0cycv8c); PS(12:0(3-OH)/19:iso); PS(12:0/10:0(3-OH)); PS(12:0/12:0(3-OH)); PS(12:0/14:0(3-OH)); PS(12:0/19:iso); PS(14:0(3-OH)/10:0(3-OH)); PS(14:0(3-OH)/10:0); PS(14:0(3-OH)/12:0(3-OH)); PS(14:0(3-OH)/12:0); PS(14:0(3-OH)/14:0(3-OH)); PS(14:0(3-OH)/14:0); PS(14:0(3-OH)/15:0); PS(14:0(3-OH)/15:0cyclo); PS(14:0(3-OH)/16:0); PS(14:0(3-OH)/16:1(9Z)); PS(14:0(3-OH)/17:0cycw7c); PS(14:0(3-OH)/18:1(9Z)); PS(14:0(3-OH)/19:0cycv8c); PS(14:0(3-OH)/19:iso); PS(14:0/10:0(3-OH)); PS(14:0/12:0(3-OH)); PS(14:0/14:0(3-OH)); PS(14:0/14:0); PS(14:0/16:0); PS(14:0/16:1(9Z)); PS(14:0/17:0); PS(14:0/18:1(11Z)); PS(14:0/19:0); PS(14:0/19:iso); PS(15:0/10:0(3-OH)); PS(15:0/12:0(3-OH)); PS(15:0/14:0(3-OH)); PS(15:0/19:iso); PS(15:0cyclo/10:0(3-OH)); PS(15:0cyclo/12:0(3-OH)); PS(15:0cyclo/14:0(3-OH)); PS(15:0cyclo/19:iso); PS(16:0/10:0(3-OH)); PS(16:0/12:0(3-OH)); PS(16:0/14:0(3-OH)); PS(16:0/14:0); PS(16:0/16:0); PS(16:0/16:1(9Z)); PS(16:0/17:0); PS(16:0/18:1(11Z)); PS(16:0/19:0); PS(16:0/19:iso); PS(16:1(9Z)/10:0(3-OH)); PS(16:1(9Z)/12:0(3-OH)); PS(16:1(9Z)/14:0(3-OH)); PS(16:1(9Z)/14:0); PS(16:1(9Z)/16:0); PS(16:1(9Z)/16:1(9Z)); PS(16:1(9Z)/17:0); PS(16:1(9Z)/18:1(11Z)); PS(16:1(9Z)/19:0); PS(16:1(9Z)/19:iso); PS(17:0/14:0); PS(17:0/16:0); PS(17:0/16:1(9Z)); PS(17:0/17:0); PS(17:0/18:1(11Z)); PS(17:0/19:0); PS(17:0cycw7c/10:0(3-OH)); PS(17:0cycw7c/12:0(3-OH)); PS(17:0cycw7c/14:0(3-OH)); PS(17:0cycw7c/19:iso); PS(18:1(11Z)/14:0); PS(18:1(11Z)/16:0); PS(18:1(11Z)/16:1(9Z)); PS(18:1(11Z)/17:0); PS(18:1(11Z)/18:1(11Z)); PS(18:1(11Z)/19:0); PS(18:1(9Z)/10:0(3-OH)); PS(18:1(9Z)/12:0(3-OH)); PS(18:1(9Z)/14:0(3-OH)); PS(18:1(9Z)/19:iso); PS(19:0/14:0); PS(19:0/16:0); PS(19:0/16:1(9Z)); PS(19:0/17:0); PS(19:0/18:1(11Z)); PS(19:0/19:0); PS(19:0cycv8c/10:0(3-OH)); PS(19:0cycv8c/12:0(3-OH)); PS(19:0cycv8c/14:0(3-OH)); PS(19:0cycv8c/19:iso); PS(19:iso/10:0(3-OH)); PS(19:iso/10:0); PS(19:iso/12:0(3-OH)); PS(19:iso/12:0); PS(19:iso/14:0(3-OH)); PS(19:iso/14:0); PS(19:iso/15:0); PS(19:iso/15:0cyclo); PS(19:iso/16:0); PS(19:iso/16:1(9Z)); PS(19:iso/17:0cycw7c); PS(19:iso/18:1(9Z)); PS(19:iso/19:0cycv8c); PS(19:iso/19:iso)

References
PMID 9278503, PMID 15919996, PMID 16738553, PMID 19383799